MNXR133953: CTP synthase (glutamine hydrolyzing)

Reaction: 2 H(+) + dCTP + ADP + L-glutamate + phosphate = L-glutamine + ATP + dUTP + H2O
Mass and charge balanced.
EC numbers: 6.3.4.2 (CTP synthase (glutamine hydrolyzing))

The same reaction in each source database:
- SABIO-RK 9737: ATP + H2O + L-Glutamine + dUTP = ADP + Phosphate + L-Glutamate + dCTP
